Pathway figure: Caspase recruitment domain-containing sensors and adaptors in intestinal innate immunity
Paper: Caspase recruitment domain-containing sensors and adaptors in intestinal innate immunity. Petr Hruz, et al. Curr Opin Gastroenterol. ;24(2):108-114. PMC3658451, F2
Automatic matches of the figure's words to Homo sapiens gene names (unchecked): NOD2, CARD9, MALT1, BCL10, TLR1, TLR2, TLR8, TLR6, TLR5, TLR9, TLR4, TLR3, TLR7

Caption: After activation of membrane-bound microbial sensors such as Toll-like receptors (TLRs) and immunoreceptor tyrosine-based activation motif (ITAM)-containing non-TLRs, and the cytoplasmic sensor NOD2 (CARD15), signaling pathways converge on CARD9. Stimulation of dectin-1 with the fungus-derived ligand zymosan or of TREM-1 (unknown specific ligand) induces phosphorylation of specific tyrosine residues in the ITAMs, leading to downstream formation of a signaling complex of CARD9 with other adaptor proteins, particularly BCL10 and MALT1. TLRs can activate RIP2 (CARD3) and CARD9 in response to a broad range of microbial ligands, while NOD2 interacts with RIP2 and CARD9 via CARD–CARD interactions upon intracellular recognition of muramyl dipeptide. Formation of the signaling complex with CARD9, BCL-10 and MALT1 leads to activation of nuclear factor (NF)-κB and mitogen-activated protein kinases (MAPK), and subsequently secretion of proinflammatory cytokines. TLRs can also activate NF-κB through a CARD9-independent pathway.
